Pathway figure: MCF7-specific signaling pathway network inferred by TILP model
Paper: A linear programming computational framework integrates phosphor-proteomics and prior knowledge to predict drug efficacy. Zhiwei Ji, et al. BMC Syst Biol. 2017;11(Suppl 7):127. PMC5763468, F4
Automatic matches of the figure's words to Homo sapiens gene names (unchecked): INSR, EGFR, PDK1, HDAC1, MTOR, ATM, BRCA1, BAD, BCL2, RRM2, PLK1

Caption: The MCF7-specific signaling pathway network inferred by TILP model
